Disease: Pemphigoid
KEGG disease H01650
Category: Immune system disease; Skin disease

Pemphigoid diseases are group of autoimmune blistering disorders of the skin and mucous membranes characterized by autoantibodies directed against structural proteins of the dermal-epidermal junction that clinically can manifest with urticarial lesions, tense blisters, and erosions which may involve the mucous membranes. Diseases in this group include bullous pemphigoid (BP), dermatitis herpetiformis, mucous membrane pemphigoid, linear IgA bullous dermatosis, herpes gestationis, and epidermolysis bullosa acquisita. BP is the most common acquired bullous autoimmune dermatosis disease. It is primarily a disease of the elderly with an equal incidence in men and women. The clinical characteristics are the formation of tense blisters and pruritic urticarial erythema. Histopathologically, subepidermal blister formation associated with eosinophil infiltration is commonly observed in BP. The main autoantigens targeted by BP autoantibodies are hemidesmosomal transmembrane collagen XVII (COL17, also known as BP180/BPAG2) and the intracytoplasmic plakin family protein BP230. Most of these antibodies belong to the immunoglobulin G class. Diagnosis of BP relies on the clinical and histological aspects, but the most reliable clues are given by direct and indirect immunofluorescence. Three types of drugs, with distinct mechanisms of action, are used to treat BP: anti-inflammatory drugs, drugs designed to reduce the production of pathogenic antibodies, and treatments that increase the elimination of pathogenic antibodies from the serum of patients, such as high-dose intravenous immunoglobulin (IVIG) therapy and therapeutic plasma exchange.

## Classification
* Human diseases in ICD-11 classification > 14 Diseases of the skin > Inflammatory dermatoses > Immunobullous diseases of the skin > EB41  Pemphigoid

## Comment
* Autoantigen:
* BP180 [HSA:1308] [KO:K07603]
* BP230 [HSA:667] [KO:K10382]
* LAMA3 [HSA:3909] [KO:K06240]
* LAMB3 [HSA:3914] [KO:K06244]
* ITGA6 [HSA:3655] [KO:K06485]
* ITGB4 [HSA:3691] [KO:K06525]
* COL7A1 [HSA:1294] [KO:K16628]
* TGM3 [HSA:7053] [KO:K05620]

## Cross-references
* ICD-11: EB41
* MeSH: D010391

## References
* Ujiie H. IgE autoantibodies in bullous pemphigoid: supporting role, or leading player? J Dermatol Sci 78:5-10 (2015) doi:10.1016/j.jdermsci.2015.03.002
* Fuertes de Vega I et al. Bullous pemphigoid: clinical practice guidelines. Actas Dermosifiliogr 105:328-46 (2014) doi:10.1016/j.ad.2012.10.022
* Danescu S et al. Role of physical factors in the pathogenesis of bullous pemphigoid: Case report series and a comprehensive review of the published work. J Dermatol 43:134-40 (2016) doi:10.1111/1346-8138.13031
* Baum S et al. Diagnosis and classification of autoimmune blistering diseases. Autoimmun Rev 13:482-9 (2014) doi:10.1016/j.autrev.2014.01.047
